microRNA: hsa-miR-1273d
Species: Homo sapiens
Database: DIANA-TarBase

Experimentally supported targets (10):
PELI1, CGAS, ANKMY1, NFKBID, ZBTB43, PSIP1, ZNF451, GID4, KLHL15, CLVS1
